Organism: Rhodopseudomonas palustris (strain HaA2)

Sub-pathway: protein N(6)-(lipoyl)lysine from octanoyl-[acyl-carrier-protein]
Step 1 of 2: Octanoyltransferase, gene lipB (RPB_2371), UniProt Q2IXI4, EC 2.3.1.181
  octanoyl-[ACP] + L-lysyl-[protein] = N(6)-octanoyl-L-lysyl-[protein] + holo-[ACP] + H(+) [RHEA:17665]
  Location: Cytoplasm
  Evidence for the pathway: by sequence model
Step 2 of 2: Lipoyl synthase, gene lipA (RPB_2888), UniProt Q2IW20, EC 2.8.1.8
  [[Fe-S] cluster scaffold protein carrying a second [4Fe-4S](2+) cluster] + N(6)-octanoyl-L-lysyl-[protein] + 2 oxidized [2Fe-2S]-[ferredoxin] + 2 S-adenosyl-L-methionine + 4 H(+) = [[Fe-S] cluster scaffold protein] + N(6)-[(R)-dihydrolipoyl]-L-lysyl-[protein] + 4 Fe(3+) + 2 hydrogen sulfide + 2 5'-deoxyadenosine + 2 L-methionine + 2 reduced [2Fe-2S]-[ferredoxin] [RHEA:16585]
  Cofactors: [4Fe-4S] cluster
  Location: Cytoplasm
  Function: Catalyzes the radical-mediated insertion of two sulfur atoms into the C-6 and C-8 positions of the octanoyl moiety bound to the lipoyl domains of lipoate-dependent enzymes, thereby converting the octanoylated domains into lipoylated derivatives.
  Evidence for the pathway: by sequence model

Pathway: protein lipoylation via endogenous pathway (protein modification) in Rhodopseudomonas palustris (strain HaA2).
